Automatic matches of the figure's words to Homo sapiens gene names (unchecked): JAK2, STAT3, GSK3B, CTNNB1

Caption: Proposed mechanisms of leptin and glucocorticoid stress hormones in the GSK3β/β-catenin signaling pathway. Leptin binds to the functional form of the leptin receptor, LepRb, and results in phosphorylation and activation of PI3K/AKT signaling pathway. This in turn phosphorylates GSK3β on Ser9 resulting in decreased GSK3β activity. In parallel, activated LepRb recruits JAK2 and initiates phosphorylation of STAT3. Phosphorylated STAT3 acts on GSK3β to reduce its activity. Glucocorticoids binding to GR induce phosphorylation of GSK3β on Tyr216 and decreases phosphorylation on Ser9, consequently increasing GSK3β activity. Increased GSK3β activity reduces the stability of β-catenin and leads to β-catenin degradation through ubiquitination. Decreased GSK3β activity increases the stability of β-catenin and results in accumulation of β-catenin and its translocation into the nucleus, allowing interaction with members of the lymphoid enhancer factor/T-cell factor (LEF/TCF) family of transcription factors and, as a consequence, promoting the expression of cell proliferation genes.
Paper: Leptin restores adult hippocampal neurogenesis suppressed by chronic unpredictable stress and reverses glucocorticoid-induced inhibition of GSK3β/β-catenin signaling. Jacob C. Garza, et al. Mol Psychiatry. 2012 Jul;17(8):790-808. PMC3368076, Figure 6
Pathway figure: Proposed mechanisms of leptin and glucocorticoid stress hormones in the GSK3B/Beta-catenin signaling pathway
